Protein-With-N-Terminal-Pro (cpd37087) in ModelSEED biochemistry

formula C7H11N2O2R2, charge 1; SMILES *C(=O)[C@@H](*)NC(=O)[C@@H]1CCC[NH2+]1

Synonyms: a peptide with an N-terminal L-proline

MetaCyc Protein-With-N-Terminal-Pro

Formed in:
- H2O + Protein-with-Pro-Pro-bond <=> Protein-With-C-Terminal-Pro + Protein-With-N-Terminal-Pro (rxn41835, EC 3.4.24.89)
- H2O + Protein-With-N-Terminal-X-Pro <=> Amino-Acids-20 + Protein-With-N-Terminal-Pro (rxn44887, EC 3.4.11.1, 3.4.11.9)
Consumed in:
- H2O + Protein-With-N-Terminal-Pro <=> L-Proline + N-Terminal amino acid (rxn42878, EC 3.4.11.5)